Nanotubes, Carbon
Bos taurus, Comparative Toxicogenomics Database, MeSH D037742

Nanotubes, Carbon analog binds to protein:
- ALB (PMID 26626329)

Interactions in context:
- CSN1S1 protein binds to Nanotubes, Carbon (PMID 17709331)
- CSN2 protein binds to Nanotubes, Carbon (PMID 17709331)
- CSN3 protein binds to Nanotubes, Carbon (PMID 17709331)
